The proposed c-Kit signal transduction pathway in PGCs
Dissection of the c-Kit signaling pathway in mouse primordial germ cells by retroviral-mediated gene transfer. Maria P. De Miguel, et al. Proc Natl Acad Sci U S A. 2002 Aug 6;99(16):10458-10463. PMC124938, F7

Schematic representation of the proposed c-Kit signal transduction pathway in PGCs. Molecules highlighted in bold represent those molecules demonstrated to act downstream of c-Kit in this study. KL produced by somatic cells binds to c-Kit receptor present in the PGC membrane, causing receptor dimerization and autophosphorylation. The activated receptor activates the Ras/MEK/MAPK pathway and Src. Src activates AKT, which together with MAPK activates mTOR/FRAP. mTOR/FRAP in turn activates p70S6K.
